EC 1.5.1.3: dihydrofolate reductase

Other names: tetrahydrofolate dehydrogenase
Class: Oxidoreductases (EC 1.-.-.-) > Acting on the CH-NH group of donors (EC 1.5.-.-) > With NAD(+) or NADP(+) as acceptor (EC 1.5.1.-)
Reaction catalysed:
- (6S)-5,6,7,8-tetrahydrofolate + NADP(+) = 7,8-dihydrofolate + NADPH + H(+)
Rhea reactions: (6S)-5,6,7,8-tetrahydrofolate + NADP(+) = 7,8-dihydrofolate + NADPH + H(+) (RHEA:15009)
Comments:
- The enzyme from animals and some micro-organisms also slowly reduces folate to 5,6,7,8-tetrahydrofolate.
- Formerly EC 1.5.1.4.
Pathways recorded on its proteins:
- Cofactor biosynthesis; tetrahydrofolate biosynthesis; 5,6,7,8-tetrahydrofolate from 7,8-dihydrofolate (98)
- Pyrimidine metabolism; dTTP biosynthesis (1)

Swiss-Prot proteins (118 in 101 organisms):
- Acanthamoeba polyphaga mimivirus (APMV): MIMI_R497 (Q5UQG3)
- Aedes albopictus (Asian tiger mosquito) (Stegomyia albopicta): DHFR (P28019)
- Arabidopsis thaliana (Mouse-ear cress): THY-1 (Q05762), THY-2 (Q05763)
- Bacillus subtilis (strain 168): dfrA (P11045)
- Bos taurus (Bovine): DHFR (P00376)
- Buchnera aphidicola subsp. Acyrthosiphon pisum (strain APS) (Acyrthosiphon pisum symbiotic bacterium): folA (P57243)
- Buchnera aphidicola subsp. Baizongia pistaciae (strain Bp): folA (Q89AV2)
- Buchnera aphidicola subsp. Schizaphis graminum (strain Sg): folA (Q8K9Z8)
- Caenorhabditis elegans: dhfr-1 (Q93341)
- Candida albicans (Yeast): DFR1 (P22906)
- Citrobacter freundii: folA (P31073)
- Citrobacter koseri (strain ATCC BAA-895 / CDC 4225-83 / SGSC4696): folM (A8AGY5)
- Crithidia fasciculata: Q23695
- Cryptococcus deneoformans (strain JEC21 / ATCC MYA-565) (Cryptococcus neoformans var. neoformans serotype D): DFR1 (Q07801)
- Daucus carota (Wild carrot): P45350
- Drosophila melanogaster (Fruit fly): Dhfr (P17719)
- Encephalitozoon cuniculi (strain GB-M1) (Microsporidian parasite): DHFR-1 (O62583)
- Enterobacter sp. (strain 638): folM (A4W9Z4)
- Enterobacteria phage T4 (Bacteriophage T4): frd (P04382)
- Enterococcus faecium (Streptococcus faecium): folA (P00380)
- Escherichia coli: dfrA10 (Q04515), dfrA13 (Q59408), dhfrXV (P78218), dhfrI (P00382), P00383, P00384, P05794, dhfrV (P11731), dhfrVII (P27422), dhfrVIII (P0ABQ7), dhfrIX (Q59397)
- Escherichia coli (strain ATCC 8739 / DSM 1576 / NBRC 3972 / NCIMB 8545 / WDCM 00012 / Crooks): folM (B1IQY4)
- Escherichia coli (strain K12): folA (P0ABQ4), folM (P0AFS3)
- Escherichia coli (strain SMS-3-5 / SECEC): folM (B1LET0)
- Escherichia coli (strain UTI89 / UPEC): folM (Q1RBJ2)
- Escherichia coli O139:H28 (strain E24377A / ETEC): folM (A7ZM66)
- Escherichia coli O157:H7: folM (P0AFS4)
- Escherichia coli O1:K1 / APEC: folM (A1ABF1)
- Escherichia coli O6:H1 (strain CFT073 / ATCC 700928 / UPEC): folA (P0ABQ5), folM (Q8FHB1)
- Escherichia coli O6:K15:H31 (strain 536 / UPEC): folM (Q0THM2)
- Escherichia coli O9:H4 (strain HS): folM (A8A0E8)
- Escherichia phage T5 (Enterobacteria phage T5): frd (Q6QGJ4)
- Gallus gallus (Chicken): DHFR (P00378)
- Glycine max (Soybean) (Glycine hispida): P51820
- Haemophilus influenzae (strain ATCC 51907 / DSM 11121 / KW20 / Rd): folA (P43791)
- Haloarcula marismortui (strain ATCC 43049 / DSM 3752 / JCM 8966 / VKM B-1809) (Halobacterium marismortui): folA1 (Q5V3R2), folA2 (Q5V600)
- Haloferax volcanii (Halobacterium volcanii): hdrB (Q9UWQ4)
- Haloferax volcanii (strain ATCC 29605 / DSM 3757 / JCM 8879 / NBRC 14742 / NCIMB 2012 / VKM B-1768 / DS2) (Halobacterium volcanii): hdrA (P15093)
- Heliothis virescens (Tobacco budworm moth): DHFR (Q9U8B8)
- Homo sapiens (Human): DHFR2 (Q86XF0), DHFR (P00374)
- Human herpesvirus 8 type P (isolate GK18) (HHV-8) (Kaposi's sarcoma-associated herpesvirus): ORF2 (Q2HRC6)
- Klebsiella aerogenes (Enterobacter aerogenes): folA (P31074)
- Klebsiella pneumoniae subsp. pneumoniae (strain ATCC 700721 / MGH 78578): folM (A6T8N3)
- Lacticaseibacillus casei (Lactobacillus casei): folA (P00381)
- Lactococcus lactis subsp. lactis (strain IL1403) (Streptococcus lactis): folA (Q59487)
- Leishmania amazonensis: P16126
- Leishmania major: LmjF06.0860 (P07382)
- Mesocricetus auratus (Golden hamster): DHFR (P04753)
- Mus musculus (Mouse): Dhfr (P00375)
- Mycobacterium bovis (strain ATCC BAA-935 / AF2122/97): folA (P0A547)
- Mycobacterium leprae (strain TN): folA (Q9CBW1)
- Mycobacterium tuberculosis (strain ATCC 25618 / H37Rv): folA (P9WNX1)
- Mycobacterium tuberculosis (strain CDC 1551 / Oshkosh): folA (P9WNX0)
- Mycoplasmoides genitalium (strain ATCC 33530 / DSM 19775 / NCTC 10195 / G37) (Mycoplasma genitalium): folA (P47470)
- Mycoplasmoides pneumoniae (strain ATCC 29342 / M129 / Subtype 1) (Mycoplasma pneumoniae): folA (P78028)
- Mycoplasmopsis pulmonis (strain UAB CTIP) (Mycoplasma pulmonis): folA (Q98Q32)
- Neisseria gonorrhoeae: folA (P04174)
- Neisseria meningitidis serogroup A / serotype 4A (strain DSM 15465 / Z2491): folA (Q9JSQ9)
- Neisseria meningitidis serogroup B (strain ATCC BAA-335 / MC58): folA (Q9K168)
- Oryza sativa subsp. japonica (Rice): Os12g0446900 (Q2QRX6)
- Paramecium tetraurelia: GSPATT00019973001 (Q27828)
- Plasmodium berghei (strain Anka): Q27713
- Plasmodium chabaudi: P20712
- Plasmodium falciparum (isolate K1 / Thailand): P13922
- Plasmodium vinckei: P46103
- Plasmodium vivax: O02604
- Pneumocystis carinii: P16184
- Proteus mirabilis: dhfrVI (P95524)
- Rattus norvegicus (Rat): Dhfr (Q920D2)
- Saccharomyces cerevisiae (strain ATCC 204508 / S288c) (Baker's yeast): DFR1 (P07807)
- Saimiriine herpesvirus 2 (strain 11) (SaHV-2) (Herpesvirus saimiri): DHFR (P09503)
- Saimiriine herpesvirus 2 (strain 484-77) (SaHV-2) (Herpesvirus saimiri): DHFR (P27421)
- Saimiriine herpesvirus 2 (strain 488) (SaHV-2) (Herpesvirus saimiri): DHFR (P22573)
- Salmonella typhimurium: dhfrIII (P12833)
- Schistosoma mansoni (Blood fluke): DHFR (G4VJD6)
- Schizosaccharomyces pombe (strain 972 / ATCC 24843) (Fission yeast): dfr1 (P36591)
- Shigella boydii serotype 4 (strain Sb227): folM (Q320W2)
- Shigella dysenteriae serotype 1 (strain Sd197): folM (Q32G72)
- Shigella flexneri: folA (P0ABQ6), folM (Q83RC9)
- Shigella flexneri serotype 5b (strain 8401): folM (Q0T4H1)
- Shigella sonnei: dhfrVIII (P0ABQ8)
- Shigella sonnei (strain Ss046): folM (Q3Z1V9)
- Staphylococcus aureus: dfrA (P13955), folA (P0A017)
- Staphylococcus aureus (strain COL): folA (Q5HFZ7)
- Staphylococcus aureus (strain MRSA252): folA (Q6GGY1)
- Staphylococcus aureus (strain MSSA476): folA (Q6G9D5)
- Staphylococcus aureus (strain MW2): folA (Q8NWQ9)
- Staphylococcus aureus (strain Mu50 / ATCC 700699): folA (P0A016)
- Staphylococcus aureus (strain N315): folA (P99079)
- Staphylococcus epidermidis: folA (P0C0P0)
- Staphylococcus epidermidis (strain ATCC 12228 / FDA PCI 1200): folA (P0C0P1)
- Staphylococcus epidermidis (strain ATCC 35984 / DSM 28319 / BCRC 17069 / CCUG 31568 / BM 3577 / RP62A): folA (Q5HPB1)
- Staphylococcus haemolyticus: dfrD (Q54277)
- Streptococcus pneumoniae serotype 4 (strain ATCC BAA-334 / TIGR4): dhfR (Q54801)
- Sus scrofa (Pig): DHFR (P00377)
- Thermotoga maritima (strain ATCC 43589 / DSM 3109 / JCM 10099 / NBRC 100826 / MSB8): folA (Q60034)
- Toxoplasma gondii: Q07422
- Trypanosoma brucei brucei: Q27783
- Trypanosoma cruzi: Q27793
- Ureaplasma parvum serovar 3 (strain ATCC 700970): folA (Q9PR30)
- Zea mays (Maize): DRTS (O81395)
